Mih1p is involved in spindle elongation
GO-CAM causal activity model. Organism: Saccharomyces cerevisiae S288C.

Activities:
1. activity of MIH1 [mutant phenotype: PMID 30072442]
   is causally upstream of or within spindle elongation [mutant phenotype: PMID 30072442]

Gene products: MIH1